RHEA:52592: 3alpha-hydroxybile acid CoA 3-dehydrogenase

Enzyme classification: EC 1.1.1.395, 3alpha-hydroxybile acid CoA 3-dehydrogenase
Equation: deoxycholoyl-CoA + NAD(+) = 12alpha-hydroxy-3-oxocholan-24-oyl-CoA + NADH + H(+)
Participants:
- deoxycholoyl-CoA [deoxycholoyl-CoA(4−)]: CHEBI:58810; formula C45H70N7O19P3S, charge -4; SMILES C[C@H](CCC(=O)SCCNC(=O)CCNC(=O)[C@H](O)C(C)(C)COP(=O)([O-])OP(=O)([O-])OC[C@H]1O[C@@H](n2cnc3c(N)ncnc32)[C@H](O)[C@@H]1OP(=O)([O-])[O-])[C@H]1CC[C@H]2[C@@H]3CC[C@@H]4C[C@H](O)CC[C@]4(C)[C@H]3C[C@H](O)[C@]12C
- NAD(+) [NAD(1−)]: CHEBI:57540; formula C21H26N7O14P2, charge -1; SMILES NC(=O)c1ccc[n+]([C@@H]2O[C@H](COP(=O)([O-])OP(=O)([O-])OC[C@H]3O[C@@H](n4cnc5c(N)ncnc54)[C@H](O)[C@@H]3O)[C@@H](O)[C@H]2O)c1
- 12alpha-hydroxy-3-oxocholan-24-oyl-CoA [3-oxodeoxycholoyl-CoA(4−)]: CHEBI:136701; formula C45H68N7O19P3S, charge -4; SMILES C[C@H](CCC(=O)SCCNC(=O)CCNC(=O)[C@H](O)C(C)(C)COP(=O)([O-])OP(=O)([O-])OC[C@H]1O[C@@H](n2cnc3c(N)ncnc32)[C@H](O)[C@@H]1OP(=O)([O-])[O-])[C@H]1CC[C@H]2[C@@H]3CC[C@@H]4CC(=O)CC[C@]4(C)[C@H]3C[C@H](O)[C@]12C
- NADH [NADH(2−)]: CHEBI:57945; formula C21H27N7O14P2, charge -2; SMILES NC(=O)C1=CN([C@@H]2O[C@H](COP(=O)([O-])OP(=O)([O-])OC[C@H]3O[C@@H](n4cnc5c(N)ncnc54)[C@H](O)[C@@H]3O)[C@@H](O)[C@H]2O)C=CC1
- H(+) [hydron]: CHEBI:15378; formula H, charge 1; SMILES [H+]
Reaction SMILES (left to right): [H][C@]12CC[C@]3([H])[C@]([H])(C[C@H](O)[C@@]4(C)[C@@]3([H])CC[C@]4([H])[C@]([H])(C)CCC(=O)SCCNC(=O)CCNC(=O)[C@H](O)C(C)(C)COP(=O)([O-])OP(=O)([O-])OC[C@H]3O[C@@H](N4C=NC5=C4N=CN=C5N)[C@H](O)[C@@H]3OP(=O)([O-])[O-])[C@@]1(C)CC[C@@H](O)C2.NC(=O)C1=CC=C[N+]([C@@H]2O[C@H](COP(=O)([O-])OP(=O)([O-])OC[C@H]3O[C@@H](N4C=NC5=C4N=CN=C5N)[C@H](O)[C@@H]3O)[C@@H](O)[C@H]2O)=C1>>[H][C@]12CC[C@]3([H])[C@]([H])(C[C@H](O)[C@@]4(C)[C@@]3([H])CC[C@]4([H])[C@]([H])(C)CCC(=O)SCCNC(=O)CCNC(=O)[C@H](O)C(C)(C)COP(=O)([O-])OP(=O)([O-])OC[C@H]3O[C@@H](N4C=NC5=C4N=CN=C5N)[C@H](O)[C@@H]3OP(=O)([O-])[O-])[C@@]1(C)CCC(=O)C2.NC(=O)C1=CN([C@@H]2O[C@H](COP(=O)([O-])OP(=O)([O-])OC[C@H]3O[C@@H](N4C=NC5=C4N=CN=C5N)[C@H](O)[C@@H]3O)[C@@H](O)[C@H]2O)C=CC1.[H+]
Status: approved, chemically balanced.
Gene Ontology function: GO:0033792 3alpha-hydroxy bile acid-CoA-ester 3-dehydrogenase activity
Cross-references: MetaCyc 3OHSTEROXRED-RXN
Specific form of: a 3alpha-hydroxy bile acid CoA + NAD(+) = a 3-oxo bile acid CoA + NADH + H(+) (RHEA:55380)

Enzymes curated in Swiss-Prot (2 proteins, 1 organisms):
- Clostridium scindens (strain JCM 10418 / VPI 12708): baiA1, 3alpha-hydroxy bile acid-CoA-ester 3-dehydrogenase 1/3 (P07914; experimental; PMID:23836456); baiA2, 3alpha-hydroxy bile acid-CoA-ester 3-dehydrogenase 2 (P19337; experimental; PMID:23836456)

Literature: PMID:23836456
